MNXR203199: reaction in the MetaNetX namespace

Reaction: 2,4,6-trinitrotoluene (MNXM1094296) + AH2 (MNXM1105763) + glutathione (MNXM490899) = S-(2,6-dinitro-4-hydroxylaminotoluyl)glutathione (MNXM1411723) + A (MNXM35) + H2O (WATER)
Not balanced or not checked.

The same reaction in each source database:
- Rhea 80523: 2,4,6-trinitrotoluene + glutathione + AH2 = S-(2,6-dinitro-4-hydroxylaminotoluyl)glutathione + A + H2O
